Curated chemical-gene interactions, Comparative Toxicogenomics Database
Organism: Danio rerio

The compound results in decreased expression of mRNA:
- cyp19a1b, esr1, vtg1 (PMID 36220475)

Interactions in context:
- the compound inhibits the reaction [Estradiol results in increased expression of CYP19A1B mRNA] (PMID 36220475)
- the compound inhibits the reaction [Estradiol results in increased expression of ESR1 mRNA] (PMID 36220475)
- the compound promotes the reaction [Estradiol results in increased expression of ESR2A mRNA] (PMID 36220475)
- the compound promotes the reaction [Estradiol results in increased expression of ESR2B mRNA] (PMID 36220475)
- the compound inhibits the reaction [Estradiol results in increased expression of VTG1 mRNA] (PMID 36220475)

Compound: bisphenol P (MeSH C000730470)
